(GlcNAc)6 (Man)3
KEGG glycan G05122

[Properties]
  Mass: 1723.6
  Composition: (GlcNAc)6 (Man)3

[Cross-references]
  CCSD
  GlyTouCan: G82829MF
  JCGGDB: JCGG-STR011436
